Reaction: 1D-myo-inositol 1,4,5-trisphosphate (MNXM1103971) + Dag hs 18 2 20 4 (MNXM146140) = Pail45p hs 18 2 20 4 (MNXM147566) + H2O (WATER)
Not balanced or not checked.
Compounds:
- 1D-myo-inositol 1,4,5-trisphosphate (MNXM1103971; chebi:203600), C6H9O15P3, charge -6, SMILES O=P([O-])([O-])O[C@@H]1[C@H](O)[C@H](O)[C@@H](OP(=O)([O-])[O-])[C@H](OP(=O)([O-])[O-])[C@H]1O
- Dag hs 18 2 20 4 (MNXM146140; biggM:dag_hs_18_2_20_4)
- Pail45p hs 18 2 20 4 (MNXM147566; biggM:pail45p_hs_18_2_20_4)
- H2O (WATER; mnx:WATER), H2O, charge 0, SMILES [H]O[H]

The same reaction in each source database:
- BiGG: H+ + 1D myo Inositol 1 4 5 trisphosphate C6H9O15P3 + Dag hs 18 2 20 4[c] = H2O H2O + Pail45p hs 18 2 20 4[c]

Names: PI45PLC 18 2 20 4

Source identifiers: BiGG PI45PLC_18_2_20_4
MetaNetX MNXR102743
